Regulon: RhaR regulon
Organism: Rhizobium leguminosarum bv. viciae 3841
Source: RegPrecise 3
Regulator type: Transcription factor
Regulation mode: repressor
Size: 9 genes in 2 operons
Method: comparative genomics reconstruction; positions are relative to the first gene's start codon
Biological process: Rhamnose utilization
Effector: Rhamnose
Regulator family: DeoR
Regulator locus tag: pRL110414
Regulog: RhaR - Rhizobiales

Regulated operons:
Operon rhaEW-rhaI
  Sites: TCAATCA-(3)-ACGATCA at -153 (score 6.4); ATAATCG-(3)-TTGATCG at -112 (score 6.6); TTGATCG-(3)-TCGATTG at -102 (score 6.6)
  rhaEW (pRL110415): Rhamnulose-1-phosphate aldolase (EC 4.1.2.19) / Lactaldehyde dehydrogenase (EC 1.2.1.22)
  rhaI (pRL110416): L-rhamnose isomerase (EC 5.3.1.14)
Operon rhaR-rhaF-rhaG-rhaH-rhaJ-rhaM-rhaK
  Sites: TCAATCG-(3)-ACGATCA at -113 (score 6.4); ACGATCA-(3)-TCGATTA at -103 (score 6.4); ATGAAAA-(3)-ATGATCG at -72 (score 5.6); ATGATCG-(3)-TTGATTG at -62 (score 6.7)
  rhaR (pRL110414): Predicted transcriptional regulator for rhamnose utilization, DeoR family
  rhaF (pRL110413): L-rhamnose ABC transporter, periplasmic rhamnose-binding protein
  rhaG (pRL110412): L-rhamnose ABC transporter, duplicated ATP-binding component
  rhaH (pRL110411): L-rhamnose ABC transporter, permease component 1
  rhaJ (pRL110410): L-rhamnose ABC transporter, permease component 2
  rhaM (pRL110409): L-rhamnose mutarotase
  rhaK (pRL110408): putative rhamnulokinase
